A mathematical model (Arabidopsis)

Compartments: c_1 (size 1) GO:0005623

Species
- Aux/IAA: symbol I; initial 10; UniProt P49677 IAA1
- ARF: symbol A; initial 10; UniProt Q94JM3 ARF2
- Aux/IAA:Aux/IAA: symbol D_II; initial 10; UniProt P49677 IAA1
- Aux/IAA:ARF: symbol D_IA; initial 10; UniProt Q94JM3 ARF2; UniProt P49677 IAA1
- mRNA: symbol R; initial 1; CHEBI:33699
- auxin: symbol aux; initial 0.11; UniProt Q96247 AUX1

Reactions
1. reac_DIA (protein complex formation): ARF + Aux/IAA <=> Aux/IAA:ARF
   rate = k_IA * I * A - kprime_IA * D_IA
   GO:0006461
2. reac_DII (protein complex formation): Aux/IAA + Aux/IAA <=> Aux/IAA:Aux/IAA
   rate = k_II * I * I - kprime_II * D_II
   GO:0006461
3. reac_degrI (degradation): Aux/IAA => (nothing)
   modifier: auxin (raises the rate)
   rate = gamma_I * d_I * K_aux * aux / (K_aux * aux + 1) * I
   GO:0009056
4. reac_degrA (degradation): ARF => (nothing)
   rate = d_A * A
   GO:0009056
5. reac_degrDIA (degradation): Aux/IAA:ARF => (nothing)
   rate = d_IA * D_IA
   GO:0009056
6. reac_degrDII (degradation): Aux/IAA:Aux/IAA => (nothing)
   rate = d_II * D_II
   GO:0009056
7. reac_DIAxA (dissociation): Aux/IAA:ARF => ARF
   modifier: auxin (raises the rate)
   rate = gamma_I * d_I * K_aux * aux / (K_aux * aux + 1) * D_IA
   GO:0043241
8. reac_DIIxI (dissociation): Aux/IAA:Aux/IAA => Aux/IAA
   modifier: auxin (raises the rate)
   rate = gamma_I * d_I * K_aux * aux / (K_aux * aux + 1) * D_II
   GO:0043241
9. reac_degrR (degradation): mRNA => (nothing)
   rate = d_r * R
   GO:0009056
10. reac_prodI (production): (nothing) => Aux/IAA
   modifier: mRNA (raises the rate)
   rate = pi_I * R
   GO:0009058
11. reac_prodA (production): (nothing) => ARF
   rate = pi_A
   GO:0009058
12. reac_prodR (production): (nothing) => mRNA
   modifiers: ARF (raises the rate), Aux/IAA:ARF (lowers the rate), Aux/IAA (lowers the rate)
   rate = (1 + f_c / B_d * A * (1 + w_A * f_A * A / B_d)) / (1 + A / B_d * (1 + w_A * A / B_d) + w_I * A * I / (K_IA * B_d) + w_D * D_IA / B_d + k_Am)
   GO:0009299

Rules and equations
- aux = {5 if time > 1000; otherwise 0}
- kprime_IA = K_IA * k_IA
- kprime_II = K_II * k_II
- aux_basal = 1 / (K_aux * (gamma_I - 1))

Parameters
pi_I = 1; d_r = 0.007; d_A = 0.003; d_II = 0.003; d_IA = 0.003; k_II = 1; k_IA = 1; B_d = 100; f_A = 10; gamma_I = 10; K_aux = 1; K_II = 10
K_IA = 10; f_c = 10; w_A = 10; w_I = 10; w_D = 10; d_I = 0.05; pi_A = 1; k_Am = 10

This is Vernoux2011_AuxinSignaling_AuxinSingleStepInput (BioModels BIOMD0000000351).

Organism: Arabidopsis
Publication: PMID 21734647
Annotated as: GO:0009734

This model is from the article:
The auxin signalling network translates dynamic input into robust patterning at the shoo t apex.
Vernoux T, Brunoud G, Farcot E, Morin V, Van den Daele H, Legrand J, Oliva M, Das P, Larrieu A, Wells D , Guédon Y, Armitage L, Picard F, Guyomarc'h S, Cellier C, Parry G, Koumproglou R, Doonan JH, Estelle M , Godin C, Kepinski S, Bennett M, De Veylder L, Traas J. Mol Syst Biol. 2011 Jul 5;7:508. 21734647 ,
Abstract:
The plant hormone auxin is thought to provide positional information for patterning during development. It is still unclear, however, precisely how auxin is distributed across tissues and how the hormone is sensed in space and time. The control of gene expression in response to auxin involves a complex netwo rk of over 50 potentially interacting transcriptional activators and repressors, the auxin response fac tors (ARFs) and Aux/IAAs. Here, we perform a large-scale analysis of the Aux/IAA-ARF pathway in the sho ot apex of Arabidopsis, where dynamic auxin-based patterning controls organogenesis. A comprehensive ex pression map and full interactome uncovered an unexpectedly simple distribution and structure of this p athway in the shoot apex. A mathematical model of the Aux/IAA-ARF network predicted a strong buffering capacity along with spatial differences in auxin sensitivity. We then tested and confirmed these predic tions using a novel auxin signalling sensor that reports input into the signalling pathway, in conjunct ion with the published DR5 transcriptional output reporter. Our results provide evidence that the auxin signalling network is essential to create robust patterns at the shoot apex. Note:
Figure 3 of the supplementary material of the reference article has been reproduced here. Time evolution of all the variables in the model are plotted, under the influence of a step input of auxin level (auxin=5, when time>1000; 0.11, otherwise). pi_A is varied between 0 and 2 by steps of 0.1.